Organism: Homo sapiens
Source: UbiBrowser, known E3 ligase substrates

Substrates (2):
- RAD51 (RAD51 recombinase): PMID 25585578
- ARF1 (ARF GTPase 1): PMID 24658274

E3 family: Other
E3 ubiquitin ligase: FBH1 (F-box DNA helicase 1)
